Reaction: m7G5'ppp5'X m7GMP phosphohydrolase
KEGG reaction R04368

## Equation
7-Methylguanosine 5'-triphospho-5'-oligonucleotide + H2O <=> 7-Methylguanosine 5'-phosphate + Oligonucleotide 5'-diphosphate

## Compounds
H2O (C00001, H2O)
7-Methylguanosine 5'-phosphate (C03998, C11H17N5O8P)
7-Methylguanosine 5'-triphospho-5'-oligonucleotide (C04696)
Oligonucleotide 5'-diphosphate (C16669, C5H11O10P2R(C5H8O6PR)n-1)

## Substrate-product pairs
7-Methylguanosine 5'-phosphate / 7-Methylguanosine 5'-triphospho-5'-oligonucleotide (RC00002)
7-Methylguanosine 5'-triphospho-5'-oligonucleotide / Oligonucleotide 5'-diphosphate (RC00002)

## Enzymes
5'-(N7-methyl 5'-triphosphoguanosine)-[mRNA] diphosphatase (EC 3.6.1.59)

## Orthologs
m7GpppX diphosphatase (DCPS, DCS, K12584): human DCPS; budding yeast DCS1

## Comment
n = 1 to 10

## Cross-references
RHEA: 65391
